SynGO synapse annotation of Kpna2
Organism: Rattus norvegicus
Type: Gene Ontology causal activity model
Rationale: Fig.7: Note: the authors show that activation (via disinhibition of afferent neurons using bicuculline) of synaptic NMDA receptors induce the translocation of jacob and importin-alpha1 to the nucleus. Caldendrin competes with importin-alpha1 at the synapse. Note: This paper mentions to study 'Importin-α1'. The antibody used is Purified Mouse Anti-Karyopherin α Clone 2/Karyopherin α of db biosciences directed against Human Rch-1 aa. 254-497. This paper therefore investigates KPNA2, Karyopherin subunit alpha-2, Importin subunit alpha-1, SRP1-alpha protein.. Experimental description: "Hippocampal primary cultures were prepared according to Goslin and Banker [7] using 19d rat embryos."
Gene products: Kpna2

Annotated activities:
1. activity of Kpna2 [cell-based assay, confocal microscopy, immunodetection assay: PMID 18303947]
   part of: postsynapse to nucleus signaling pathway (occurs in hippocampal formation) [PMID 18303947]